MNXR207174: reaction in the MetaNetX namespace

Reaction: butanoyl-CoA (MNXM1104300) [side 1] + (S)-carnitine (MNXM1105736) [side 2] = butanoyl-CoA (MNXM1104300) [side 2] + (S)-carnitine (MNXM1105736) [side 1]
Mass and charge balanced. Transport between compartments.
Compounds:
- butanoyl-CoA (MNXM1104300; chebi:57371), C25H38N7O17P3S, charge -4, SMILES CCCC(=O)SCCNC(=O)CCNC(=O)[C@H](O)C(C)(C)COP(=O)([O-])OP(=O)([O-])OC[C@H]1O[C@@H](N2C=NC3=C2N=CN=C3N)[C@H](O)[C@@H]1OP(=O)([O-])[O-]
- (S)-carnitine (MNXM1105736; chebi:11060), C7H15NO3, charge 0, SMILES C[N+](C)(C)C[C@@H](O)CC(=O)[O-]

The same reaction in each source database:
- VMH r1401: Butanoyl-CoA [mitochondrion] + L-Carnitine [cytosol] => L-Carnitine [mitochondrion] + Butanoyl-CoA [cytosol]
